YNCQ0009W (SGD:S000007321)
GO-CAM causal activity model. Organism: Saccharomyces cerevisiae S288C.

Annotated activities:
- YNCQ0009W acts in mitochondrial translation [PMID 16777356]
- YNCQ0009W acts in regulation of translation in response to stress [PMID 27609601]
- YNCQ0009W has ribosome binding [PMID 27609601]
- YNCQ0009W has translation repressor activity [PMID 27609601]
- YNCQ0009W has triplet codon-amino acid adaptor activity [PMID 9023104]
Other statements:
- YNCQ0009W (located in mitochondrion) [PMID 16777356]